PI4KA, phosphatidylinositol 4-kinase, catalytic, alpha (Homo sapiens)
============================================================

Lipid-related gene in the LIPID MAPS Proteome Database (LMP001390). Gene ID 5297. UniProt Q4LE69.

Synonyms: PI4K-ALPHA; PIK4CA; pi4K230
Map Location: 22q11.21
Summary: This gene encodes a phosphatidylinositol (PI) 4-kinase which catalyzes the first committed step in the biosynthesis of phosphatidylinositol 4,5-bisphosphate. The mammalian PI 4-kinases have been classified into two types, II and III, based on their molecular mass, and modulation by detergent and adenosine. The protein encoded by this gene is a type III enzyme that is not inhibited by adenosine. [provided by RefSeq, Sep 2014]
Similarity: Contains PI3K/PI4K domain.
Similarity: Contains PIK helical domain.
BioCyc pathways: 3-phosphoinositide biosynthesis; D-myo-inositol (1,4,5)-trisphosphate biosynthesis
Reactome pathways: Synthesis of PIPs at the ER membrane; Synthesis of PIPs at the Golgi membrane
GO function: kinase activity (IEA); phosphotransferase activity, alcohol group as acceptor (IEA)
GO process: phosphatidylinositol-mediated signaling (IEA); phosphatidylinositol phosphorylation (IEA)
Domains: Armadillo-type fold; Phosphatidylinositol 3-/4-kinase, catalytic domain; Phosphatidylinositol 3/4-kinase, conserved site; Phosphatidylinositol Kinase; Phosphoinositide 3-kinase, accessory (PIK) domain; Protein kinase-like domain